CIITA (class II major histocompatibility complex transactivator)
Homo sapiens, OmniPath curated transcription factor targets

Targets, with the resources that list them (31):
- IL4 (interleukin 4): CollecTRI, SIGNOR, TRRUST; PMID 10946277, 17645498
- STAT1 (signal transducer and activator of transcription 1): CollecTRI, TRRUST; PMID 12052885
- HLA-B (major histocompatibility complex, class I, B): CollecTRI, TRRUST; PMID 11053628
- HLA-DRB5 (major histocompatibility complex, class II, DR beta 5): CollecTRI, SIGNOR, TRRUST; PMID 10886240
- IRF1 (interferon regulatory factor 1): CollecTRI, TRRUST; PMID 12052885, 15950283
- HLA-G (major histocompatibility complex, class I, G): CollecTRI, SIGNOR, TRRUST; PMID 11137218
- COL1A2 (collagen type I alpha 2 chain): CollecTRI, TRRUST; PMID 15247294, 16439692
- CREBBP (CREB binding lysine acetyltransferase): CollecTRI, TRRUST; PMID 9858618
- HLA-DOA (major histocompatibility complex, class II, DO alpha): CollecTRI, SIGNOR, TRRUST; PMID 11823510
- HLA-C (major histocompatibility complex, class I, C): CollecTRI, SIGNOR, TRRUST; PMID 11053628
- HLA-DRB3 (major histocompatibility complex, class II, DR beta 3): CollecTRI, SIGNOR, TRRUST; PMID 10886240
- HLA-DMA (major histocompatibility complex, class II, DM alpha): CollecTRI, SIGNOR, TRRUST; PMID 7495736, 9300700
- IRF2 (interferon regulatory factor 2): CollecTRI, TRRUST; PMID 15950283
- MMP9 (matrix metallopeptidase 9): CollecTRI, TRRUST; PMID 15247301
- HLA-DMB (major histocompatibility complex, class II, DM beta): CollecTRI, SIGNOR, TRRUST; PMID 11332992, 11889043, 7495736, 9300700, 9600954
- HLA-DRA (major histocompatibility complex, class II, DR alpha): CollecTRI, SIGNOR, TRRUST; PMID 10886240, 11429551, 11889043, 9300692, 9600954
- FASLG (Fas ligand): CollecTRI, TRRUST; PMID 14563113
- HLA-DQB1 (major histocompatibility complex, class II, DQ beta 1): CollecTRI, SIGNOR, TRRUST; PMID 11332992
- PSMC5 (proteasome 26S subunit, ATPase 5): CollecTRI, TRRUST; PMID 22771340
- HLA-DRB1 (major histocompatibility complex, class II, DR beta 1): CollecTRI, SIGNOR, TRRUST; PMID 10886240
- SLC26A3 (solute carrier family 26 member 3): CollecTRI, TRRUST; PMID 9300700
- HLA-DRB4 (major histocompatibility complex, class II, DR beta 4): CollecTRI, SIGNOR, TRRUST; PMID 10886240
- HLA-A (major histocompatibility complex, class I, A): CollecTRI, SIGNOR, TRRUST; PMID 10329350
- RAB4B (RAB4B, member RAS oncogene family): CollecTRI, TRRUST; PMID 17175541
- PLXNA1 (plexin A1): CollecTRI, TRRUST; PMID 15814328
- S100A4 (S100 calcium binding protein A4): CollecTRI, SIGNOR, TRRUST; PMID 17143014
- HLA-F (major histocompatibility complex, class I, F): CollecTRI, SIGNOR, TRRUST; PMID 11137213
- HLA-DOB (major histocompatibility complex, class II, DO beta): CollecTRI, SIGNOR, TRRUST; PMID 11823510
- HLA-DPB1 (major histocompatibility complex, class II, DP beta 1): CollecTRI, SIGNOR, TRRUST; PMID 11889043
- SIRT1 (sirtuin 1): CollecTRI, TRRUST; PMID 22064865
- COL1A1 (collagen type I alpha 1 chain): CollecTRI, TRRUST; PMID 16439692
